Pathway figure: Regulation model of serotonin
Paper: Serotonylation: A novel histone H3 marker. Lin Fu, et al. Signal Transduct Target Ther. 2019;4:15. PMC6509131, F1
Automatic matches of the figure's words to Homo sapiens gene names (unchecked): TGM2, TBP

Caption: Regulation model of serotonin. a Serotonin, a neurotransmitter, functions through the serotonergic signaling pathway. b MLL and SET1 mediate H3K4me3 methylation and regulate gene expression. c The H3K4me3Q5ser double modification enhances the interaction of histone with certain H3K4me3 ‘reader’ proteins, such as TFIID, and then reinforces permissive patterns of gene expression
